# NrdR regulon

Organism: Aeromonas salmonicida subsp. salmonicida A449
Source: RegPrecise 3
Regulator type: Transcription factor
Regulation mode: repressor
Size: 8 genes in 3 operons
Method: comparative genomics reconstruction; positions are relative to the first gene's start codon

Regulated operons:
Operon nrdD-ASA_1223-nrdG
  Sites: ACACCACATATAGGGA at -202 (score 4.3); CACCTATATGTTGTGT at -171 (score 5.1)
  nrdD (ASA_1222): Ribonucleotide reductase of class III (anaerobic), large subunit (EC 1.17.4.2)
  ASA_1223: hypothetical protein
  nrdG (ASA_1224): Ribonucleotide reductase of class III (anaerobic), activating protein (EC 1.97.1.4)
Operon nrdJa-nrdJb
  Sites: ATACTATATATTGTGT at -95 (score 5.5); TCACTATTAGTTGTGT at -64 (score 4.5)
  nrdJa (ASA_3420): Ribonucleotide reductase of class II (coenzyme B12-dependent) (EC 1.17.4.1)
  nrdJb (ASA_3419): Ribonucleotide reductase of class II (coenzyme B12-dependent), alpha subunit (EC 1.17.4.1)
Operon nrdA-nrdB-yfaE
  Sites: CCTCACTATCTTGTAG at -146 (score 4.2); ACACTATATCTTGTGA at -115 (score 5.4)
  nrdA (ASA_1946): Ribonucleotide reductase of class Ia (aerobic), alpha subunit (EC 1.17.4.1)
  nrdB (ASA_1945): Ribonucleotide reductase of class Ia (aerobic), beta subunit (EC 1.17.4.1)
  yfaE (ASA_1944): Ferredoxin

Biological process: Deoxyribonucleotide biosynthesis
Effector: Deoxyribonucleotides
Regulator family: NrdR
Regulator locus tag: ASA_0978
Regulog: NrdR - Psychromonadaceae/Aeromonadales
